CTP biosynthesis via salvage pathway in Salmonella enteritidis PT4 (strain P125109)

Class: Pyrimidine metabolism

Sub-pathway: CTP from cytidine
Step 1 of 3: Uridine kinase, gene udk (SEN2118), UniProt B5R0B5, EC 2.7.1.48
  uridine + ATP = UMP + ADP + H(+) [RHEA:16825]
  cytidine + ATP = CMP + ADP + H(+) [RHEA:24674]
  Location: Cytoplasm
  Evidence for the pathway: by sequence model
